Organism: Bos taurus
Source: CORUM
Purification: coimmunoprecipitation
Reference: PMID 10799540

Subunits (5):
- SEC61A1 (SEC61 translocon subunit alpha 1): Protein transport protein Sec61 subunit alpha isoform 1
- SEC61B (SEC61 translocon subunit beta): Protein transport protein Sec61 subunit beta
- SEC61G (SEC61 translocon subunit gamma): Protein transport protein Sec61 subunit gamma
- SEC62 (SEC62 homolog, preprotein translocation factor): Uncharacterized protein
- SEC63 (SEC63 homolog, protein translocation regulator): SEC63 homolog, protein translocation regulator

Complex: Sec61-Sec62-Sec63 complex
The Sec61-Sec62-Sec63 complex plays a crucial role in the insertion of secretory and membrane polypeptides into the ER. It is required for assembly of membrane and secretory proteins. The complex is thightly associated with membrane-bound ribosomes, either directly or through adapter proteins. Since the authors did not specify SEC61A, we used isoform SEC61A1.
Functions: protein transport; protein transporter activity; channel activity; transport; endoplasmic reticulum
